Notch signaling
Organism: Homo sapiens. WikiPathways WP61.
Classified as: Notch signaling pathway

The Notch pathway is an evolutionally conserved signaling pathway which plays an important role in diverse developmental and physiological processes. These include cell-fate determination, tissue patterning and morphogenesis, cell differentiation, proliferation and cell death. The Notch pathway is named after the Drosophila mutants that showed irregular notches of missing tissue at the insect wing blade tips. The Notch gene was cloned in 1985. Proteins of the Notch families are single-pass transmembrane proteins that function both as cell surface receptors and nuclear transcriptional regulators. Four Notch receptors (Notch 1-4) have been identified in mammals. Mature Notch receptors are non-covalent heterodimers consisting of an extracellular subunit (NEC) and a transmembrane subunit (NTM). NEC possess multiple EGF-like repeats and three specialized Lin-Notch repeats (LNR) that forms a tight hydrophobic interaction with extracellular stump of NTM. This region masks an A disintegrin and metalloprotease (ADAM) cleavage site. The region where these two subunits interact is called the heterodimerization domain (HD). Notch ligands are also transmembrane proteins with multiple EGF-like repeats, a short cytoplasmic tail and a specialized delta-serrate-lag2 (DSL) domain at the N-terminus. There are five canonical Notch ligands i.e. Jagged (JAG1 and JAG2), Delta-like (DLL1, DLL3, DLL4) in mammals. Notch signaling activation occurs upon ligand-receptor binding, which are expressed on two adjacent cells. Ligand binding causes dissociation of NEC from NTM, unmasking the ADAM cleavage site. The NEC fragment is trans- endocytosed into the ligand expressing cells. The full-length receptor minus the NEC fragment is cleaved at the membrane by ADAM17 generating an intermediate, Notch extracellular truncation (NEXT). This is further cleaved by γ-secretase that generates an active Notch intracellular fragment (NIC) or Notch intracellular domain (NICD). The γ-secretase complex is composed of PSEN1, PSEN2, PSENEN, NCSTN and APH1 (A or B). Following these two cleavage steps, the NICD is released into the cytoplasm and translocates into the nucleus to regulate transcription of Notch target genes. Upon translocation into the nucleus, NICD binds to RBPJ which is a constitutive repressor of Notch signaling. RBPJ represses Notch target gene expression by recruiting a co-repressor complex, which includes NCOR1, NCOR2, SNW1, CIR, HDAC1, HDAC2, SPEN and FHL1 and SAP30. NICD binding to RBPJ replaces the co-repressor complex with a co-activator complex which includes MAML1-3, EP300 and SNW1. Primary Notch target genes include two families of transcriptional factors Hes, including HES1 and HES5 as well as Hey including HEY1 and HEY2. Other Notch target genes include CCND1, CDKN1A, GATA3 and PTCRA. CNTN1 acts as a functional ligand of Notch. This trans-extracellular interaction causes γ-secretase-dependent nuclear translocation of the NICD. This signaling is involved in oligodendrocyte precursor cell differentiation and upregulation of myelin-related protein MAG. In addition to the canonical Notch pathway, there is increasing evidence showing RBPJ independent non-canonical pathways. been fully characterized. Physical interaction of NOTCH-1IC with LCK- PI3K may mediate non-nuclear cross-talk with AKT, leading to survival signaling. Notch stimulation through AKT pathway leads to down regulation of MYC expression. Activation of SRC/STAT3 pathway by Notch signaling is dependent on the expression of Notch effector HES1 transcription factor. The induction of HES1 enhanced SRC phosphorylation. This activated SRC kinase was found to be responsible for the enhanced phosphorylation of STAT3. The HES1 and HES5 proteins associate with and facilitate the complex formation between JAK2 and STAT3, thus promoting STAT3 phosphorylation and activation. The activated STAT3 translocates from the cytoplasm to the nucleus and induces transcriptional activation of target gene expression (including HIF1A).

Please access this pathway at NetSlim database.

If you use this pathway, please cite following paper:
Kandasamy, K., Mohan, S. S., Raju, R., Keerthikumar, S., Kumar, G. S. S., Venugopal, A. K., Telikicherla, D., Navarro, J. D., Mathivanan, S., Pecquet, C., Gollapudi, S. K., Tattikota, S. G., Mohan, S., Padhukasahasram, H., Subbannayya, Y., Goel, R., Jacob, H. K. C., Zhong, J., Sekhar, R., Nanjappa, V., Balakrishnan, L., Subbaiah, R., Ramachandra, Y. L., Rahiman, B. A., Prasad, T. S. K., Lin, J., Houtman, J. C. D., Desiderio, S., Renauld, J., Constantinescu, S. N., Ohara, O., Hirano, T., Kubo, M., Singh, S., Khatri, P., Draghici, S., Bader, G. D., Sander, C., Leonard, W. J. and Pandey, A. (2010). NetPath: A public resource of curated signal transduction pathways.  Genome Biology . 11:R3.

Interactions (the order is not curated; it follows the arrows of the diagram):
1. (ITCH, NUMB) leads to (NOTCH1, NOTCH2, NOTCH4, NOTCH3) (NUMB interacts with ITCH and cooperatively induce and enhance the ubiquitination of Notch 1 in HEK 293T cells and jurkat cells.)
2. (NOTCH1, NOTCH2, NOTCH4, NOTCH3) leads to LCK
3. (NOTCH1, NOTCH2, NOTCH4, NOTCH3) leads to (NOTCH1, NOTCH2, NOTCH4, NOTCH3) (dashed line; Translocation of NOTCH1 from Plasma membrane to Nucleus.The intracellular domain of NOTCH1 (NICD) translocates to nucleus.; Translocation of NOTCH2 from Plasma membrane to Nucleus.The intracellular domain of NOTCH2 (NICD) translocates to nucleus.; Translocation of NOTCH3 from Plasma membrane to Nucleus.The intracellular domain of NOTCH2 (NICD) translocates to nucleus.; Translocation of NOTCH4 from Plasma membrane to Nucleus.The intracellular domain of NOTCH2 (NICD) translocates to nucleus.)
4. LCK leads to PIK3R1 (dashed line)
5. (NOTCH1, NOTCH2, NOTCH4, NOTCH3) leads to RBPJ (NOTCH1 intracellular domain interacts with RBPJ.; NOTCH2 intracellular domain interacts with RBPJ in HEK-293 cells, NIH 3T3 cells and CHO cells.; NOTCH3 intracellular domain interacts with RBPJ in HEK-293 cells, NIH 3T3 cells and CHO cells.; NOTCH4 intracellular domain interacts with RBPJ in HEK-293 cells, NIH 3T3 cells and CHO cells.)
6. (NOTCH1, NOTCH2, NOTCH4, NOTCH3) leads to NUMBL (NUMBL interacts with NOTCH1.)
7. ADAM17 leads to (NOTCH1, NOTCH2, NOTCH4, NOTCH3) (Stimulation of Notch1 receptor with ligand JAG1 induces proteolytic cleavage at the A1710, V17111 site at the extracellular domain in bone marrow derived monocytic precursor cells.)
8. (FBXW7, CUL1, SKP1) leads to (NOTCH1, NOTCH2, NOTCH4, NOTCH3) (Ubiquitination of NOTCH1 by SKP1A_CUL1_FBXW7.; Intracellular domain of NOTCH1 interacts with FBXW7; Ubiquitination of NOTCH4 by SKP1A_CUL1_FBXW7.; FBXW7 interacts with NOTCH4 through the WD40 repeats in Bosc23 cells.)
9. (APH1B, APH1A, NCSTN, PSENEN, PSEN2 (PSEN1), PSEN1 (PSEN2)) leads to (NOTCH1, NOTCH2, NOTCH4, NOTCH3)
10. SRC {P} leads to STAT3 (dashed line; NOTCH stimulation leads to SRC mediated phosphorylation of STAT3 on Tyr 705 and its subsequent translocation in HeLa cells.)
11. STAT3 leads to STAT3 (dashed line)
12. STAT3 -> HIF1A RNA (transcription/translation) (Notch Signaling Stimulates HIF1-α Gene Expression in HeLa cells.)
13. (TLE1, HES6, HES1) leads to JAK2
14. (TLE1, HES6, HES1) leads to HEY1 (HES1) (On stimulation with notch ligands, HEY2 interacts with HES1 in 293T cells.)
15. PIK3R2 leads to AKT1 (dashed line)
16. AKT1 leads to MTOR (dashed line)
17. MTOR leads to AKT dependent (dashed line)
18. vesicle -- Ligand
19. GSK3B leads to (NOTCH1, NOTCH2, NOTCH4, NOTCH3)
20. HEY2 leads to (FHL1, HDAC2, HDAC1, NCOR2, NCOR1, SPEN, SAP30, CIR (CIRSR)) (On stimulation with notch ligands, HEY2 interacts with NCOR1 in 293T cells.)
21. (FHL1, HDAC2, HDAC1, NCOR2, NCOR1, SPEN, SAP30, CIR (CIRSR)) leads to RBPJ (RBPJ interacts with FHL1 in 293T cells.; RBPJ interacts with CIR in the Vero cells.; RBPJ interacts with SPEN in the NIH3T3 and HEK-293 cells.; RBPJ interacts with NCOR1 in the NIH3T3 cells.; RBPJ interacts with NCOR2 in the NIH3T3 cells.; RBPJ interacts with HDAC1 in the NIH3T3 cells.)
22. MAGEA1 leads to SNW1 (MAGEA1 interacts with SNW1 in COS-7 cells.)
23. SNW1 leads to (NOTCH1, NOTCH2, NOTCH4, NOTCH3, RBPJ)
24. (NOTCH1, NOTCH2, NOTCH4, NOTCH3, RBPJ) leads to (MAML1, MAML2, MAML3, EP300) (NOTCH1 intracellular domain-RBPJ interacts with MAML1 in a ternary complex in vitro.; Stimulation with Delta1 and Jagged2 on binding with NOTCH1 leads to NOTCH1 intracellular domain-RBPJ interaction with MAML2 to form a ternary complex in COS-7 cells, U20S cells.; Stimulation with Delta1 and Jagged2 on binding with NOTCH1 leads to NOTCH1 intracellular domain-RBPJ interaction with MAML3 to form a ternary complex in COS-7 cells, U20S cells.; Stimulation with Delta1 and Jagged2 on binding with NOTCH2 leads to NOTCH2 intracellular domain-RBPJ interacts with MAML2 to form a ternary complex in COS-7 cells, U20S cells.; Stimulation with Delta1 and Jagged2 on binding with NOTCH2 leads to NOTCH2 intracellular domain-RBPJ interaction with MAML3 to form a ternary complex in COS-7 cells, U20S cells.; Stimulation with Delta1 and Jagged2 on binding with NOTCH3 leads to NOTCH3 intracellular domain-RBPJ interaction with MAML2 to form a ternary complex in COS-7 cells, U20S cells.; Stimulation with Delta1 and Jagged2 on binding with NOTCH3 leads to NOTCH3 intracellular domain-RBPJ interaction with MAML3 to form a ternary complex in COS-7 cells, U20S cells.; Stimulation with Delta1 and Jagged2 on binding with NOTCH4 leads to NOTCH4 intracellular domain-RBPJ interaction with MAML2 to form a ternary complex in COS-7 cells, U20S cells.; Stimulation with Delta1 and Jagged2 on binding with NOTCH4 leads to NOTCH4 intracellular domain-RBPJ interaction with MAML3 to form a ternary complex in COS-7 cells, U20S cells.; EP300 interacts with NOTCH1 in HEK-293 cells.)
25. (NOTCH1, NOTCH2, NOTCH4, NOTCH3, RBPJ) leads to DTX1 + NFKB1
26. HDAC1 leads to NCOR2 (HDAC1 interacts with NCOR2 in NIH–3T3 and 293T cells.)
27. HDAC2 leads to CIR (CIRSR) (CIR interacts with HDAC2 in the Vero cells.)
28. RING1 leads to FHL1 (RING1 interacts with FHL1 in 293T cells.)
29. (MAML1, MAML2, MAML3, EP300) -> HEY2 RNA (transcription/translation) (this step -> PTCRA RNA (transcription/translation); this step -> GATA3 RNA (transcription/translation); this step -> HEY1 RNA (transcription/translation); this step -> HES1 RNA (transcription/translation))
30. EP300 leads to MAML1

Genes and proteins (61): PTCRA, CDKN1A, MAML1, GATA3, NOTCH1, NOTCH2, NOTCH4, NOTCH3, MAML2, CCND1, APH1B, APH1A, NCSTN, PSENEN, PSEN1, PSEN2, MAML3, GSK3B, RING1, FHL1, HDAC2, HDAC1, HEY1, HES5, EP300, NCOR2, NCOR1, SPEN, SNW1, DLL4, DLL3, DLL1, JAG2, JAG1, ADAM17, RBPJ, SAP30, CIRSR, FBXW7, CUL1, SKP1, ITCH, NUMB, TLE1, NFKB1, PIK3R2, PIK3R1, LCK, MAGEA1, AKT1, MYC, MTOR, JAK2, STAT3, HES6, HES1, NUMBL, DTX1, HIF1A, SRC, HEY2

Diagram labels: Notch signaling pathway; Legend; mRNA; Protein; Enzyme complex; Protein-protein interaction; Protein-protein dissociation; Leads to through unknown mechanism; Positive regulation of gene expression; Negative regulation of gene expression; Auto catalysis; Acetylation; Deacetylation; Phosphorylation; Dephosphorylation; Sumoylation; Desumoylation; Ubiquitination; Deubiquitination; Methylation; Demethylation; Palmitoylation; Proteolytic cleavage; Inhibition; Transport; Induced catalysis; Translocation; Plasma membrane; Cytoplasm; Extracellular; Endosome; Endoplasmic reticulum; Golgi apparatus; Mitochondrion; Nucleus
References:
- Kandasamy K et al. (2010) NetPath: a public resource of curated signal transduction pathways. Genome Biol. PMID 20067622